LLGL2-PAR-6B-PRKCI complex
Homo sapiens, CORUM

Mammalian Lgl-2 competes with PAR-3 for its incorporation to the PAR-6B/aPKC lambda complex in cDNA-transfected 293T cells and support the presence of two independent protein complexes containing PAR-6B/aPKC lambda. Further results indicate that mLgl-2 interacts with the PDZ domain of PAR-6B and with the kinase domain of aPKC lambda and forms a protein complex independently of the one containing PAR-3. It was suggested that phosphorylation of mLgl-1/2 by aPKC lambda occurs during the cell-cell contact-induced cell polarization and that this is accompanied by dissociation of the interaction between mLgl-2 and the PAR-6B/aPKC lambda complex.

Functions: cell-cell junction assembly; axis specification; cell junction; anisotropic cell growth
Cell line: epithelium
Purification: anti tag coimmunoprecipitation
Reference: PMID 12725730

Subunits (3):
- PARD6B (par-6 family cell polarity regulator beta): Partitioning defective 6 homolog beta
- LLGL2 (LLGL scribble cell polarity complex component 2): LLGL scribble cell polarity complex component 2
- PRKCI (protein kinase C iota): Protein kinase C iota type
